Target: protein phosphatase 1 catalytic subunit alpha
Class: enzyme
Family: Protein phosphatase catalytic subunits
Genes: human PPP1CA; mouse Ppp1ca; rat Ppp1ca

Ligands:
Approved drug: cantharidin (inhibitor, inhibition; pIC50 6.8; human; PMID 11814804)
calyculin A (inhibitor, inhibition; pIC50 9.0; human; PMID 11814804)
microcystin-LR (inhibitor, inhibition; pIC50 10.0; human; PMID 9354230)
okadaic acid (inhibitor, inhibition; pIC50 7.2; human; PMID 11814804)